PCF11 (PCF11, cleavage and polyadenylation factor subunit, homolog (S. cerevisiae))
Signalling relations curated in SPIKE. Organism: Homo sapiens.

Member of: CF II (complex)
Interacts with: CSTF2 (IP) [PMID 16713569]; CPSF6 (IP) [PMID 16713569]